Reaction: NADH + 4-Hydroxybenzoate + O2 + H+ <-> CO2 + NAD+ + H2O + Hydroquinone (SABIO-RK)

Bordetella bronchiseptica: 6-hydroxynicotinate 3-monooxygenase (EC 1.14.13.114), nicC (A0A0H3LKL4). Source: Mechanism of 6-Hydroxynicotinate 3-Monooxygenase, a Flavin-Dependent Decarboxylative Hydroxylase Involved in Bacterial Nicotinic Acid Degradation (PMID 30810301).
  - 4-Hydroxybenzoate + O2 + H+ + NADH => Hydroquinone + H2O + NAD+ + CO2; cofactor FAD; rate law Michaelis-Menten; recombinant; 25 °C; concentration(4-Hydroxybenzoate) 0.000125 to 0.005 M, Kd(4-Hydroxybenzoate) 0.000355 ± 6.6e-05 M, kcat/Km(4-Hydroxybenzoate) 120 ± 30 M^-1 s^-1, concentration(NADH) 0.001 M, Km(4-Hydroxybenzoate) 0.0006 ± 0.0001 M, kcat 0.074 ± 0.005 s^-1, concentration(unknown compound) 3.2e-07 M